(Glc)4 (GlcA)1 (LRha)1 (Man)1 (P)1
KEGG glycan G05271

Properties:
* Mass: 1231
* Composition: (Glc)4 (GlcA)1 (LRha)1 (Man)1 (P)1

Cross-references:
* CCSD
* GlyTouCan: G34424QO
* JCGGDB: JCGG-STR028855
